Caption: Possible mechanism by which PI3K inhibitors ameliorate GC insensitivity in severe asthma. GC bind with GC receptors (GR) in the cytoplasm,then the GC-bound GR complex diffuse across the nuclear membrane where it binds to the glucocorticoid response element (GRE). The GRE is responsible for transcribing anti-inflammatory proteins. Additionally, binding of GC to GR results in recruitment of histone deacetylase 2 (HDAC2), which is responsible for deacetylating GR, permitting its binding to nuclear factor-kappa B (NF-κB) and activating protein-1 (AP-1). Upon binding, these transcription factors are deactivated, thereby inhibiting the transcription of pro-inflammatory proteins. Additionally, HDAC2 deacetylates the histone permitting transcription of anti-inflammatory genes by GR. In severe asthma, oxidative stress can activate phosphoinositide 3-kinase (PI3K) pathway. PI3K phosphorylation reduce HDAC2 activity, affect the balance between pro-inflammatory and anti-inflammatory gene transcription and finally decrease corticosteroid sensitivity. Selective PI3K inhibitor (BEZ235 et al.) can restore HDAC-2 activity, and nonselective PI3K inhibitor (LY294002 et al.) can directly inhibit phosphorylation of nuclear signal transcription factors and finally improve glucocorticoid insensitivity
Paper: PI3K inhibitor treatment ameliorates the glucocorticoid insensitivity of PBMCs in severe asthma. Jing Bi, et al. Clin Transl Med. 2020;9:22. PMC7048898, F8
Pathway figure: Possible mechanism by which PI3K inhibitors ameliorate GC insensitivity in severe asthma
